Erectile Dysfunction: Key Role of Cavernous Smooth Muscle Cells
Erectile Dysfunction: Key Role of Cavernous Smooth Muscle Cells. Iara Leão Luna de Souza, et al. Front Pharmacol. 2022;13:895044. PMC9294450, F3

Mechanism of maintenance of contraction in the cavernous smooth muscle by activation of G12/13/ROCK pathway. PLCβ1: phospholipase Cβ1; PIP2: phosphatidylinositol 4,5-bisphosphate; DAG: diacylglycerol; IP3: inositol 1,4,5-trisphosphate; SR: sarcoplasmic reticulum; PKC: Ca2+-dependent protein kinase; RhoA: small GTP binding protein G; PLD: phospholipase D; PC: phosphatidylcholine; PA: phosphatidic acid; RhoGEF: RhoA guanine nucleotide exchange factor; ROCK: kinase of RhoA; CPI-17: PKC-dependent phosphatase inhibitor of 17 kDa; ZIPK: zipper-interacting protein kinase; MLCP: myosin light chain phosphatase; MYPT1: regulatory subunit of MLCP; PP1c: catalytic subunit of MLCP.

Candidate Homo sapiens genes, from OCR of the figure and alias matching: PLCB1, PC, RHOA
